Organism: Homo sapiens
Source: connectomeDB2020, functional category of intercellular communication

Members (218):
- ACE, ADAM10, ADAM11, ADAM12, ADAM15, ADAM17, ADAM2, ADAM23, ADAM28, ADAM29, ADAM7, ADAM9, ADGRB1, ADGRE5, AFDN, ALCAM, ANPEP, ANXA1, ANXA2, APP, ARF1, BSG, BST2, BTC, BTLA, CADM1, CADM3, CD14, CD177, CD1D, CD2, CD200, CD200R1, CD209, CD22, CD226, CD24, CD244, CD274, CD28, CD34, CD38, CD40LG, CD44, CD47, CD48, CD52, CD55, CD58, CD6
- CD70, CD80, CD84, CD86, CD9, CD96, CD99, CDH1, CEACAM1, CEACAM5, CEACAM6, CEACAM8, CLEC2A, CLEC2B, CLEC2D, CLEC4G, CNTN1, CNTN4, CNTN6, CRTAM, CXADR, DLK1, DLK2, DLL1, DLL3, DLL4, DNAJB11, DSC1, DSC2, DSC3, DSG1, DSG2, EFNA1, EFNA2, EFNA3, EFNA4, EFNA5, EFNB1, EFNB2, EFNB3, EPCAM, EPHA4, F11R, FASLG, FCER2, FZD8, GLG1, GNAI2, GPC3, HAS2
- HAVCR1, HHLA2, HLA-A, HLA-B, HLA-C, HLA-E, HLA-F, HLA-G, HRAS, ICAM1, ICAM2, ICAM3, ICAM4, ICAM5, ICOS, ICOSLG, IGSF11, IL1RAPL1, ITGAV, ITGB2, JAG1, JAG2, JAM2, JAM3, JAML, KIR3DS1, KLRB1, KLRF1, L1CAM, LILRB4, LRFN3, LRPAP1, LTB, LY9, MADCAM1, MCAM, MELTF, MICA, MICB, MRC1, NCAM1, NCR3LG1, NECTIN1, NECTIN2, NECTIN3, NECTIN4, NLGN1, NLGN2, NLGN3, NLGN4X
- NRG1, NRG3, NTRK3, OMG, PDCD1LG2, PDPN, PECAM1, PODXL2, PSEN1, PTDSS1, PTGS2, PTPRC, PTPRK, PTPRM, PTPRZ1, PVR, RAET1G, RAET1L, ROBO1, ROBO2, RTN4, SDC2, SECTM1, SELE, SELPLG, SEMA4A, SEMA4B, SEMA4C, SEMA4D, SEMA4G, SEMA5A, SEMA6A, SEMA6B, SEMA6D, SEMA7A, SERTAD1, SHANK1, SIGLEC1, SIRPA, SIRPG, SLAMF1, SLAMF6, SLAMF7, SLITRK1, SLITRK2, SLITRK3, SLITRK5, SLITRK6, SPN, ST6GAL1
- TIGIT, TIMD4, TNF, TNFRSF14, TNFSF10, TNFSF11, TNFSF12, TNFSF13, TNFSF13B, TNFSF14, TNFSF15, TNFSF18, TNFSF4, TNFSF8, TNFSF9, ULBP1, ULBP2, ULBP3

Category: cell surface ligand